# 1-Methyl-6-(1,2,3,4-tetrahydro-6-hydroxy-2-naphthyl)-2(1H)-pyridone
KEGG compound C14901

Properties:
Formula: C16H17NO2
Exact mass: 255.1259
Mol weight: 255.31

Cross-references:
PubChem: 17395899
ChEBI: 79427
NIKKAJI: J2.790.410F
